# carboxypeptidase A5
KEGG ortholog K08781
Symbol: CPA5
EC: 3.4.17.1

Functional classification:
KEGG Orthology (KO) > Brite Hierarchies > Protein families: metabolism > Peptidases and inhibitors
Enzymes > 3. Hydrolases > 3.4  Acting on peptide bonds (peptidases) > 3.4.17  Metallocarboxypeptidases > 3.4.17.1  carboxypeptidase A
Peptidases and inhibitors > Metallo peptidases > Family M14: carboxypeptidase A family

Genes in model organisms:
Homo sapiens (human): CPA5
Mus musculus (house mouse): Cpa5
Rattus norvegicus (rat): Cpa5

Cross-references:
GO: 0004181

References:
Wei S et al. Identification and characterization of three members of the human metallocarboxypeptidase gene family. J Biol Chem 277:14954-64 (2002) doi:10.1074/jbc.M112254200
